Sphingosine 1-phosphate (S1P) pathway
Signed pathway graph from NCI-PID. Organism: Homo sapiens.
Genes (10): ABCC1, GNA12, S1PR1, S1PR2, S1PR3, S1PR4, S1PR5, SGPL1, SGPP1, SPHK1

- SPHK activates or gives rise to (+) S1P; Sphinganine-1-P
- ABCC1 activates or gives rise to (+) S1P
- SGPL1 activates or gives rise to (+) Hexadecenal
- SGPP1 activates or gives rise to (+) sphingosine
- Sphinganine activates or gives rise to (+) Sphinganine-1-P
- Sphinganine-1-P activates or gives rise to (+) sphingosine
- growth factor activity activates or gives rise to (+) S1P
- pyridoxal 5-prime phosphate activates or gives rise to (+) Hexadecenal
- response to stress activates or gives rise to (+) Hexadecenal
- S1P activates or gives rise to (+) phosphoethanolamine; Hexadecenal; sphingosine
- sphingosine activates or gives rise to (+) S1P
- S1P/S1P5/G12 is a complex of GNA12, S1P, S1PR5
- S1P/S1P2/G12/G13 is a complex of S1P, G12/G13, S1PR2
- S1P1/S1P is a complex of S1P1, S1P
- S1P/S1P3/Gq is a complex of Gq family, S1P, S1PR3
- S1P/S1P4/Gi is a complex of Gi family, S1P, S1PR4